EC 3.4.24.35: gelatinase B (BRENDA) (part 1 of 8)
Reaction: Cleavage of gelatin types I and V and collagen types IV and V
Class: Hydrolases > Acting on peptide bonds (peptidases) > Metalloendopeptidases
Synonyms: Collagenase IV, Collagenase type IV, Type IV collagen metalloproteinase, Type IV collagenase, Type IV collagenase/gelatinase, 92-kDa Gelatinase, Type V collagenase, 92-kDa Type IV collagenase, Macrophage gelatinase, 95 kDa type IV collagenase/gelatinase, Gelatinase MMP 9, MMP 9, Matrix metalloproteinase 9, gelatinase, 92 kDa gelatinase, GELB, neutrophil collagenase, MMP-9, matrix metalloproteinase-9, metrix metalloproteinase-9, gelatinase B, MMP9, pro-matrix metalloproteinase-9, matrix metallopeptidase 9 gelatinase B, 92 kDa type IV collagenase, matrix metallopeptidase 9, 92-kDa gelatinase B, 92 kDa type IV collagenase proMMP-9, matrix metalloprotease-9, gelatinolytic enzyme, progelatinase

Netzel-Arnett, S.; Sang, Q.X.; Moore, W.G.I.; Navre, M.; Birkedal-Hansen, H.; van Wart, H.E. Comparative sequence specificities of human 72- and 92-kDa gelatinases (type IV collagenases) and PUMP (matrilysin) (1993), Biochemistry, 32, 6427-6432.
Organisms: Homo sapiens
Substrates and products: specificity overview; prefers hydrophobic aliphatic residues in subsite P1'; tolerates only small amino acids such as Gly and Ala in P1
Source tissue: neutrophil

Nguyen, Q.; Murphy, G.; Hughes, C.E.; Mort, J.S.; Roughley, P.J. Matrix metalloproteinases cleave at two distinct sites on human cartilage link protein (1993), Biochem. J., 295, 595-598.
Organisms: Homo sapiens

Ochieng, J.; Fridman, R.; Nangia-Makker, P.; Kleiner, D.E.; Liotta, L.A.; Stetler-Stevenson, W.G.; Raz, A. Galectin-3 is a novel substrate for human matrix metalloproteinases-2 and -9 (1994), Biochemistry, 33, 14109-14114.
Organisms: Homo sapiens
Substrates and products: Galectin-3 + H2O -> ? (a galactoside-binding protein, major cleavage site is the Ala62-Tyr63 bond)
Inhibitors (-): Tissue inhibitor (of metalloproteinase-2)

Allan, J.A.; Docherty, A.J.P.; Barker, P.J.; Huskisson, N.S.; Reynolds, J.J.; Murphy, G. Binding of gelatinases A and B to type-I collagen and other matrix components (1995), Biochem. J., 309, 299-306.
Organisms: Homo sapiens
Substrates and products: Collagen + H2O -> ? (type IV); Collagen + H2O -> ? (type I, binding, no cleavage); Gelatin + H2O -> ?; Laminin + H2O -> ?

Imai, K.; Shikata, H.; Okada, Y. Degradation of vitronectin by matrix metalloproteinases-1, -2, -3, -7 and -9 (1995), FEBS Lett., 369, 249-251.
Organisms: Homo sapiens
Natural substrates and products: may be responsible for the pathological degradation and/or normal turnover of vitronectin
Substrates and products: 65000 MW form of vitronectin + H2O -> ?; Vitronectin + H2O -> ? (65000 MW and 75000 MW form of vitronectin); vitronectin of MW 65000 + H2O -> ?; vitronectin of MW 75000 + H2O -> ?
KM: 0.0013 mM for vitronectin (75000 MW form); 0.0015 mM for 65000 MW form of vitronectin
kcat: 0.000333 s-1 for vitronectin of MW 75000; 0.0005 s-1 for vitronectin of MW 65000

Wilhelm, S.M.; Collier, I.E.; Marmer, B.L.; Eisen, A.Z.; Grant, G.A.; Goldberg, G.I. SV40-transformed human lung fibroblasts secrete a 92-kDa type IV collagenase which is identical to that secreted by normal human macrophages [published erratum appears in J Biol Chem 1990 Dec 25;265(36):22570] (1989), J. Biol. Chem., 264, 17213-17221.
Organisms: Homo sapiens
Substrates and products: Collagen + H2O -> ? (type IV (native)); Collagen + H2O -> ? (type V (native))
Localisation: extracellular
Source tissue: culture medium (contitioned culture medium); culture medium (from SC40-transformed cells, normal alveolar macrophages, phorbol ester-differentiated monocytic leukemia U937 cells, fibrosarcoma HT1080 cells, cultured keratinocytes)
Post-translational modification: glycoprotein
Subunits: monomer (1 * 92000, human SC40-transformed lung cells, proenzyme, SDS-PAGE, 1 * 84000, human SC40-transformed lung cells, activated form, SDS-PAGE)
Molecular weight: 84000 Da (1 * 92000, human SC40-transformed lung cells, proenzyme, SDS-PAGE, 1 * 84000, human SC40-transformed lung cells, activated form, SDS-PAGE); 92000 Da (human SC40-transformed lung cells, gel filtration, glycosylated proenzyme can be activated by organomercurials by removal of 73 amino acids)
Purification: SC40-transformed cells

O'Connelll, J.P.; Willenbrock, F.; Docherty, A.J.P.; Eaton, D.; Murphy, G. Analysis of the role of the COOH-terminal domain in the activation, proteolytic activity, and tissue inhibitor of metalloproteinase interactions of gelatinase B (1994), J. Biol. Chem., 269, 14967-14973.
Organisms: Homo sapiens
Inhibitors (-): Tissue inhibitor (of metalloproteinase-1; of metalloproteinase-2)
Source tissue: myeloma cell (cell expression system)

McGeehan, G.M.; Bickett, D.M.; Green, M.; Kassel, D.; Wiseman, J.S.; Berman, J. Characterization of the peptide substrate specificities of interstitial collagenase and 92-kDa gelatinase. Implications for substrate optimization (1994), J. Biol. Chem., 269, 32814-32820.
Organisms: Homo sapiens
Substrates and products: 2,4-Dinitrophenyl-Pro-Leu-Gly-Leu-Trp-Ala-D-Arg-NH2 + H2O -> 2,4-Dinitrophenyl-Pro-Leu-Gly + Leu-Trp-Ala-D-Arg-NH2 (and peptide substrates derived from, utility of substrate mapping form examining the subsite specificities and the optimization of proteinase substrates)

Sires, U.I.; Dublet, B.; Aubert-Foucher, E.; van der Rest, M.; Welgus, H.G. Degradation of the COL1 domain of type XIV collagen by 92-kDa gelatinase (1995), J. Biol. Chem., 270, 1062-1067.
Organisms: Homo sapiens
Natural substrates and products: possible role of the enzyme in the structural tissue remodeling of the developing embryo
Substrates and products: Collagen + H2O -> ? (cleavage of the carboxyl-terminal triple helix-containing region); Collagen + H2O -> ? (type XIV); Neonatal human proteoglycan + H2O -> ? (poor substrate, cleavage of the His16-Ile17 bond)

Niyibizi, C.; Chan, R.; Wu, J.J.; Eyre, D. A 92 kDa gelatinase (MMP-9) cleavage site in native type V collagen (1994), Biochem. Biophys. Res. Commun., 202, 328-333.
Organisms: Oryctolagus cuniculus
Natural substrates and products: enzyme may be necessary for initiating or completing degradation of type I/type V copolymeric fibrils for growth and remodeling of extracellular collagen
Substrates and products: Collagen + H2O -> ? (type V); Collagen + H2O -> ? (cleaves between residues Gly439-Val in both alpha1(V) and alpha(XI) and between residues Gly445-Leu in the alpha2(V) chain)
Localisation: extracellular
Source tissue: culture medium (contitioned culture medium); culture medium (of rabbit synovial cell line HIG-82)

Morel, F.; Berthier, S.; Guillot, M.; Zaoui, P.; Massoubre, C.; Didier, F.; Vignais, P.V. Human neutrophil gelatinase is a collagenase type IV (1993), Biochem. Biophys. Res. Commun., 191, 269-274.
Organisms: Homo sapiens
Natural substrates and products: enzyme may play a role in the destruction of the extracellular matrix, perhaps acting in concert with the metalloproteases produced by activated endothelial cells
Substrates and products: Collagen + H2O -> ? (type I, not native); Collagen + H2O -> ? (type I (denatured)); Collagen + H2O -> ? (type IV (native))
Inhibitors (-): Immunoglobulins purified from antisera raised against gelatinase; Tissue inhibitor (of metalloproteinases, recombinant)
Localisation: extracellular
Source tissue: neutrophil

Pourmotabbed, T.; Aelion, J.A.; Tyrrell, D.; Hasty, K.A.; Bu, C.H.; Mainardi, C.L. Role of the conserved histidine and aspartic acid residues in activity and stabilization of human gelatinase B: an example of matrix metalloproteinases (1995), J. Protein Chem., 14, 527-535.
Organisms: Homo sapiens
Natural substrates and products: plays a role in tumor cell invasion and in destruction of cartilage in arthritis
Substrates and products: Asp432, Asp433, and His400 residues are important for the activity of gelatinase B, His400 may act as a zinc-binding ligand, Asp432 and Asp433 are probably involved in stabilization of the active site of the enzyme
Metals and ions: Calcium (required); Zinc (required)

Desrivieres, S.; Lu, H.; Peyri, N.; Soria, C.; Legrand, Y.; Menashi, S. Activation of the 92 kDa type IV collagenase by tissue kallikrein (1993), J. Cell. Physiol., 157, 587-593.
Organisms: Sus scrofa
Activators (+): tissue kallikrein is a potent activator of latent proenzyme
Source tissue: endothelium

Ochieng, J.; Warfield, P.; Green, B. Interactions of gelatinases with soluble and immobilized fetuin and asialofetuin (1995), Arch. Biochem. Biophys., 322, 250-255.
Organisms: Homo sapiens
Activators (+): binding of the zymogen to fetuin or asialofetuin results in activation

Makowski, G.S.; Ramsby, M.L. Binding of matrix metalloproteinase 9 to fibrin is mediated by amorphous calcium-phosphate (1998), Inflammation, 22, 599-617.
Organisms: Homo sapiens
Protein: human
Natural substrates and products: central role in the degradation of the extracellular matrix
Substrates and products: Gelatin + H2O -> ?
Molecular weight: 92000 Da; 130000 Da; 225000 Da
Temperature optimum: 37 °C
Names used: Matrix metalloproteinase 9; neutrophil collagenase

Olson, M.W.; Bernardo, M.M.; Pietila, M.; Gervasi, D.C.; Toth, M.; Kotra, L.P.; Massova, I.; Mobashery, S.; Fridman, R. Characterization of the monomeric and dimeric forms of latent and active matrix metalloproteinase-9. Differential rates for activation by stromelysin 1 (2000), J. Biol. Chem., 275, 2661-2668.
Organisms: Homo sapiens
Protein: MMP13 (P45452) (human)
Natural substrates and products: associated with degradation of the extracellular matrix in normal and pathological conditions
Substrates and products: (7-methoxycoumaryl-4yl)acetylPLGLA2pr(2,4-dinitrophenol)-AR-NH2 + H2O -> ?; stromelysin 1 + H2O -> ?; stromelysin1 + H2O -> ?
Inhibitors (-): tissue inhibitor of metalloproteinase TIMP-1; tissue inhibitor of metalloproteinase TIMP-2
Ki: 0.00000713 mM for TIMP-1 (pH 7.5, 37°C, dimeric form); 0.00000817 mM for TIMP-1 (pH 7.5, 37°C, monomeric form); 0.0000259 mM for TIMP-2 (pH 7.5, 37°C, monomeric form); 0.0000361 mM for TIMP-2 (pH 7.5, 37°C, dimeric form)
KM: 0.000013 mM for stromelysin1 (pH 7.5, 37°C, monomeric form); 0.000025 mM for stromelysin1 (pH 7.5, 37°C, dimeric form)
kcat: 0.00041 s-1 for stromelysin 1 (pH 7.5, 37°C, dimeric form); 0.0019 s-1 for stromelysin 1 (pH 7.5, 37°C, monomeric form); 0.04-1.97 s-1 for (7-methoxycoumaryl-4yl)acetylPLGLA2pr(2,4-dinitrophenol)-AR-NH2 (pH 7.5, 37°C, dimeric form); 2.72 s-1 for (7-methoxycoumaryl-4yl)acetylPLGLA2pr(2,4-dinitrophenol)-AR-NH2 (pH 7.5, 37°C, monomeric form); 3-6 s-1 for (7-methoxycoumaryl-4yl)acetylPLGLA2pr(2,4-dinitrophenol)-AR-NH2 (pH 7.5, 37°C, monomeric form); 8.67 s-1 for (7-methoxycoumaryl-4yl)acetylPLGLA2pr(2,4-dinitrophenol)-AR-NH2 (pH 7.5, 37°C, dimeric form)
Subunits: dimer; monomer
Molecular weight: 92000 Da (monomeric form, SDS-PAGE); 210000 Da (dimeric form, SDS-PAGE); 225000 Da (Western blot)
Names used: matrix metalloproteinase-9

Kleifeld, O.; Van den Steen, P.E.; Frenkel, A.; Cheng, F.; Jiang, H.L.; Opdenakker, G.; Sagi, I. Structural characterization of the catalytic active site in the latent and active natural gelatinase B from human neutrophils (2000), J. Biol. Chem., 275, 34335-34343.
Organisms: Homo sapiens
Protein: human
Natural substrates and products: leading role in the catabolism of the macromolecular components of the extracellular matrix in a variety of normal and pathological processes, involved in inflammation, tissue remodeling and cancer
Metals and ions: Zn2+ (zinc-dependent proteinase)
Names used: MMP-9

Kridel, S.J.; Chen, E.; Kotra, L.P.; Howard, E.W.; Mobashery, S.; Smith, J.W. Substrate hydrolysis by matrix metalloproteinase-9 (2001), J. Biol. Chem., 276, 20572-20578.
Organisms: Mus musculus
Protein: mouse
Substrates and products: ADAM 2 + H2O -> ? (putative protein substrate with potential cleavage site); aggrecan + H2O -> ?; alpha 1(I) collagen + H2O -> ?; alpha 1(V) collagen + H2O -> ?; alpha 1(XI) collagen + H2O -> ?; alpha 2(V) collagen + H2O -> ?; Cartilage link protein + H2O -> ?; CB3 alpha 1(IV) collagen + H2O -> ?; desmoglein 3 + H2O -> ? (putative protein substrate with potential cleavage site); endoglin + H2O -> ? (putative protein substrate with potential cleavage site); endothilin receptor + H2O -> ? (putative protein substrate with potential cleavage site); galectin 3 + H2O -> ?; integrin beta5 + H2O -> ? (putative protein substrate with potential cleavage site); kallikrein + H2O -> ? (putative protein substrate with potential cleavage site); ladinin 1 + H2O -> ? (putative protein substrate with potential cleavage site); laminin alpha3 chain + H2O -> ? (putative protein substrate with potential cleavage site); peptide A16 SGRR LLSRTA and peptide C11 SGRR LIHHTA are no substrates; myelin basic protein + H2O -> ?; phosphate regulating neutral endopeptidase + H2O -> ? (putative protein substrate with potential cleavage site); SGFGSRYLTA + H2O -> ?; SGKGPRQITA + H2O -> ?; SGKIPRRLTA + H2O -> ?; SGKIPRTATA + H2O -> ?; SGKIPRTLTA + H2O -> ?; SGLKALMITA + H2O -> ?; SGLKAMITA + H2O -> ?; SGLPAKSTA + H2O -> ?; SGLRPAKSTA + H2O -> ?; SGPLFYSVTA + H2O -> ?; SGPRAVSTTA + H2O -> ?; SGQPHYLTTA + H2O -> ?; tissue factor pathway inhibitor + H2O -> ?
KM: 0.5 mM for SGPLFYSVTA (pH 7.5, 37°C, peptide A10); 0.8 mM for SGFGSRYLTA (pH 7.5, 37°C, peptide A19); 1 mM for SGQPHYLTTA (pH 7.5, 37°C, peptide B1); 1.3 mM for SGKIPRTLTA (pH 7.5, 37°C, peptide A11); 1.4 mM for SGKIPRRLTA (pH 7.5, 37°C, peptide A11m1); 2.4 mM for SGLKALMITA (pH 7.5, 37°C, peptide A7); 2.9 mM for SGPRAVSTTA (pH 7.5, 37°C, peptide A6); 3.7 mM for SGKGPRQITA (pH 7.5, 37°C, peptide C15); 4.7 mM for SGKIPRTATA (pH 7.5, 37°C, peptide A11m2); 13.5 mM for SGLRPAKSTA (pH 7.5, 37°C, peptide A18)
kcat: 9 s-1 for SGQPHYLTTA (pH 7.5, 37°C, peptide B1); 9.4 s-1 for SGKIPRTATA (pH 7.5, 37°C, peptide A11m2); 11 s-1 for SGFGSRYLTA (pH 7.5, 37°C, peptide A19); 20 s-1 for SGPLFYSVTA (pH 7.5, 37°C, peptide A10); 30 s-1 for SGLKALMITA (pH 7.5, 37°C, peptide A7); 78 s-1 for SGLRPAKSTA (pH 7.5, 37°C, peptide A18); 86.4 s-1 for SGKIPRTLTA (pH 7.5, 37°C, peptide A11); 178 s-1 for SGPRAVSTTA (pH 7.5, 37°C, peptide A6); 224 s-1 for SGKIPRRLTA (pH 7.5, 37°C, peptide A11m1); 703 s-1 for SGKGPRQITA (pH 7.5, 37°C, peptide C15)
Cloning: cDNA encoding the catalytic domain cloned into pCDNA3 and used to transfect HEK 293 cells
Purification: recombinant enzyme
Application: medicine (MMP-9 is suggested as a regulator of the angiogenic switch in tumor development)
Names used: matrix metalloproteinase-9; MMP-9

Chen, E.I.; Li, W.; Godzik, A.; Howard, E.W.; Smith, J.W. A residue in the S2 subsite controls substrate selectivity of matrix metalloproteinase-2 and matrix metalloproteinase-9 (2003), J. Biol. Chem., 278, 17158-17163.
Organisms: Homo sapiens
Protein: human
Substrates and products: ephB1 + H2O -> ?; peptide A13 + H2O -> ?; peptide A13R + H2O -> ?; peptide A3 + H2O -> ?; peptide A34 + H2O -> ?; peptide B74 + H2O -> ?; peptide C15 + H2O -> ? (non-selective peptide substrate); peptide C9 + H2O -> ?; peptide m1A11 + H2O -> ? (non-selective peptide substrate)
Variants: E412D (site-directed mutagenesis)
Cloning: cDNA of the mutated enzyme used to transfect HEK 293 cells
Purification: catalytic domain of mutated enzyme
Names used: metrix metalloproteinase-9; MMP-9

George, H.J.; Marchand, P.; Murphy, K.; Wiswall, B.H.; Dowling, R.; giannaras, J.; Hollis, G.F.; Trzaskos, J.M.; Copeland, R.A. Recombinant human 92-kDa type IV collagenase/gelatinase from baculovirus-infected insect cells: expression, purification, and characterization (1997), Protein Expr. Purif., 10, 154-161.
Organisms: Homo sapiens
Protein: human
Substrates and products: N-3-(2,4-dinitrophenyl)-L-2,3-diaminopropionyl-7-methoxycoumarin-4-yl acetyl + H2O -> ?
Metals and ions: Zn2+ (active-site zinc-binding domain)
Activators (+): APMA
KM: 0.00422 mM for N-3-(2,4-dinitrophenyl)-L-2,3-diaminopropionyl-7-methoxycoumarin-4-yl acetyl (pH 7.6, 25°C, wild type); 0.00496 mM for N-3-(2,4-dinitrophenyl)-L-2,3-diaminopropionyl-7-methoxycoumarin-4-yl acetyl (pH 7.6, 25°C, recombinant enzyme)
Molecular weight: 92000 Da (SDS-PAGE)
Storage: -20°C, stored in 50% glycerol, complete retention of activity forat least 1 month
Cloning: expressed in baculovirus-infected Spodoptera frugiperda IPLB-Sf21 AE cells
Purification: recombinant enzyme
Names used: Type IV collagenase/gelatinase

Xu, X.; Chen, Z.; Wang, Y.; Yamada, Y.; Steffensen, B. Functional basis for the overlap in ligand interactions and substrate specificities of matrix metalloproteinases-9 and -2 (2005), Biochem. J., 392, 127-134.
Organisms: Homo sapiens
Natural substrates and products: collagen binding domains of matrix metalloproteinases MMP-2 and MMP-9 bind the same or closely positioned sites on type I collagen
Variants: E402A (no enzymic activity, competition with isolated collagen-binding domain and with matrix metalloproteinase MMP-2 binding to native and denatured type I collagen); recombinant enzyme collagen-binding domain, competition with binding to gelatin of either enzyme mutant E402A or matrix metalloproteinase MMP-2 mutant E404A
Subunits: x * 70795, calculated, enzyme mutant E402A, x * 20947, calculated, isolated enzyme collagen-binding domain
Molecular weight: 20947 Da (x * 70795, calculated, enzyme mutant E402A, x * 20947, calculated, isolated enzyme collagen-binding domain); 70795 Da (x * 70795, calculated, enzyme mutant E402A, x * 20947, calculated, isolated enzyme collagen-binding domain)

Hu, J.; Van den Steen, P.E.; Houde, M.; Ilenchuk, T.T.; Opdenakker, G. Inhibitors of gelatinase B/matrix metalloproteinase-9 activity. Comparison of a peptidomimetic and polyhistidine with single-chain derivatives of a neutralizing monoclonal antibody (2004), Biochem. Pharmacol., 67, 1001-1009.
Organisms: Homo sapiens
Substrates and products: Ac-L-Pro-L-Pro(OH)-Gly-L-Gln-Gly-L-Ala-L-Thr-Gly-L-Glu-L-Pro(OH)-Gly-NH2 + H2O -> ?; L-Pro-L-Pro(OH)-Gly-L-Gln-Gly-L-Ala-L-Thr-Gly-L-Glu-L-Pro(OH)-Gly-NH2 + H2O -> ?; no substrate: L-Pro-L-Pro(OH)-Gly-L-Gln-Gly-L-Ala(CH3)-L-Thr-Gly-L-Glu-L-Pro(OH)-Gly-CONH2
Inhibitors (-): 1,10-phenanthroline (10 mM, 100% inhibition); D-penicillamine (10 mg/l, 43% inhibition); EDTA (10 mM, 74% inhibition); polyhistidine (0.001 mM, 68% inhibition); REGA-3G12 scFv with (His6)2 (monoclonal antibody REGA-3G12 single-chain variable fragment, 0.005 mM, 66% inhibition); Tissue inhibitor of metalloproteinase-1 (1 nM, 88% inhibition)

Van den Steen, P.E.; Proost, P.; Brand, D.D.; Kang, A.H.; Van Damme, J.; Opdenakker, G. Generation of glycosylated remnant epitopes from human collagen type II by gelatinase B (2004), Biochemistry, 43, 10809-10816.
Organisms: Homo sapiens
Substrates and products: fragments of human collagen type II + H2O -> ? (fragments obtained by cleavage with collagenases MMP-1, MMP-8, or MMP-13. Enzyme produces small remnant peptides with still intact immunodominant epitopes)
Source tissue: neutrophil
Application: medicine (neutrophils of patients with rheumatoid arthritis release considerable amounts of enzyme. Enzyme acts on fragments of collagen type II obtained by cleavage with collagenases MMP-1, MMP-8, or MMP-13. Enzyme produces small remnant peptides with still intact immunodominant epitopes. Lysines in the main immunodominant epitope are modified by partial hydroxylation and partial glycosylation)

Rossello, A.; Nuti, E.; Orlandini, E.; Carelli, P.; Rapposelli, S.; Macchia, M.; Minutolo, F.; Carbonaro, L.; Albini, A.; Benelli, R.; Cercignani, G.; Murphy, G.; Balsamo, A. New N-arylsulfonyl-N-alkoxyaminoacetohydroxamic acids as selective inhibitors of gelatinase A (MMP-2) (2004), Bioorg. Med. Chem., 12, 2441-2450.
Organisms: Homo sapiens
Inhibitors (-): 2-[(biphenyl-4-ylsulfonyl)(isobutyl)amino]-N-hydroxyacetamide (50% inhibition at 34 nM, comparison with inhibitory effect on matrix metalloproteinases MMP-3, MMp-7, MMP-2); Ag-3340 (i.e. N-hydroxy-2,2-dimethyl-4-[(4-phenoxyphenyl)sulfonyl]thiomorpholine-3-carboxamide, 50% inhibition at 0.26 nM, comparison with inhibitory effect on matrix metalloproteinases MMP-3, MMp-7, MMP-2); CGS27023A (50% inhibition at 8 nM, comparison with inhibitory effect on matrix metalloproteinases MMP-3, MMp-7, MMP-2); N-hydroxy-2-(isobutyl[(4-methoxyphenyl)sulfonyl]amino)acetamide (50% inhibition at 2.9 nM, comparison with inhibitory effect on matrix metalloproteinases MMP-3, MMp-7, MMP-2)
Source tissue: HT-1080 cell

Meyer, E.; Vollmer, J.Y.; Bovey, R.; Stamenkovic, I. Matrix metalloproteinases 9 and 10 inhibit protein kinase C-potentiated, p53-mediated apoptosis (2005), Cancer Res., 65, 4261-4272.
Organisms: Homo sapiens
Natural substrates and products: cells resistant to protein kinase C potentiated, transkription factor p53 mediated apoptosis express a higher level of matrix metalloproteinases MMP-9 and MMP-10. Matrix metalloproteinases function confers protection from protein kinase C/p53 induced apoptosis and are implicated in tumor cell resistance
Source tissue: EB-1 cell (colon adenocarcinoma cell line); HCT-116 cell (colon adenocarcinoma cell line); SW-480 cell (colon adenocarcinoma cell line)
Application: medicine (cells resistant to protein kinase C potentiated, transcription factor p53 mediated apoptosis express a higher level of matrix metalloproteinases MMP-9 and MMP-10. Matrix metalloproteinases function confers protection from protein kinase C/p53 induced apoptosis and are implicated in tumor cell resistance)

Defawe, O.D.; Kenagy, R.D.; Choi, C.; Wan, S.Y.; Deroanne, C.; Nusgens, B.; Sakalihasan, N.; Colige, A.; Clowes, A.W. MMP-9 regulates both positively and negatively collagen gel contraction: a nonproteolytic function of MMP-9 (2005), Cardiovasc. Res., 66, 402-409.
Organisms: Rattus norvegicus
Natural substrates and products: independent of its proteolytic function, enzyme has a biphasic effect on smooth muscle cell-mediated collagen gel contraction
Source tissue: smooth muscle cell (transfected with a construct expressing enzyme. Enzyme overexpressing cells show a significantly reduced collagen gel contraction)

Chintala, S.K.; Wang, N.; Diskin, S.; Mattox, C.; Kagemann, L.; Fini, M.E.; Schuman, J.S. Matrix metalloproteinase gelatinase B (MMP-9) is associated with leaking glaucoma filtering blebs (2005), Exp. Eye Res., 81, 429-436.
Organisms: Homo sapiens
Protein: glaucoma patients with leaking or overhanging blebs
Source tissue: eye (bleb tissue and fluid of glaucoma patients)
Application: medicine (enzyme is present in extracts from leaking bleb tissue of glaucoma patients, but not in bleb leak fluid or aqueous humor samples)

Descamps, F.J.; Martens, E.; Kangave, D.; Struyf, S.; Geboes, K.; Van Damme, J.; Opdenakker, G.; Abu El-Asrar, A.M. The activated form of gelatinase B/matrix metalloproteinase-9 is associated with diabetic vitreous hemorrhage (2006), Exp. Eye Res., 83, 401-407.
Organisms: Homo sapiens
Protein: patients with proliferative diabetic retinopathy
Source tissue: serum; vitreous chamber
Application: medicine (proenzyme and enzyme levels are significantly increased in patients with proliferative diabetic retinopathy. Additionally, levels of tissue inhibitor of metalloproteinases-1 are significantly increased and functionally inhibit activation of enzyme in vitreous samples. Enzyme levels in vitreous samples of patients with hemorrhage are significantly higher than those in proliferative diabetic retinopathy patients and strongly correlate with hemoglobin levels)

Abu El-Asrar, A.M.; Struyf, S.; Van den Broeck, C.; Van Damme, J.; Opdenakker, G.; Geboes, K.; Kestelyn, P. Expression of chemokines and gelatinase B in sympathetic ophthalmia (2006), Eye, 21, 649-657.
Organisms: Homo sapiens
Protein: patients with sympathetic ophthalmia
Source tissue: eye (enzyme protein is present in cells within granulomas and in scattered epitheloid cells)
Application: medicine (enzyme, as well as monocyte chemotactic protein-1 and stromal cell-derived factor-1 may have a pathogenic role in the recruitment of leukocytes into the eye in sympathetic ophthalmia)

Descamps, F.J.; Martens, E.; Proost, P.; Starckx, S.; Van den Steen, P.E.; Van Damme, J.; Opdenakker, G. Gelatinase B/matrix metalloproteinase-9 provokes cataract by cleaving lens betaB1 crystallin (2005), FASEB J., 19, 29-35.
Organisms: Homo sapiens
Protein: recombinant enzyme
Substrates and products: betaB1 crystallin + H2O -> ? (main enzyme substrate in lens extract)
Application: medicine (incubation of lenses with enzyme leads immediately to cataract)

Di Carlo, A.; Terracciano, D.; Mariano, A.; Macchia, V. Matrix metalloproteinase-2 and matrix metalloproteinase-9 type IV collagenases in serum of patients with pleural effusions (2005), Int. J. Oncol., 26, 1363-1368.
Organisms: Homo sapiens
Protein: patients with pleural effusions, such as malignant pleural effusion, breast carcinoma or lung carcinoma
Source tissue: serum
Application: medicine (ratio of matrx metalloproteinases MMP-9/MMP-2 is enhanced in cancer patients copared with benign diseases and healthy individuals. No correlation between gelatinolytic activity and high tumoral marker values is found)

Gonzalez-Cuevas, J.; Bueno-Topete, M.; Armendariz-Borunda, J. Urokinase plasminogen activator stimulates function of active forms of stromelysin and gelatinases (MMP-2 and MMP-9) in cirrhotic tissue (2006), J. Gastroenterol. Hepatol., 21, 1544-1554.
Organisms: Rattus norvegicus
Source tissue: liver (cirrhotic liver)
Application: medicine (endogenous urokinase plasminogen activator from cultured hepatic stellate cells significantly induces the active forms of enzyme and matrix metalloproteinase MMP-2 in cirrhotic tissue slices. Transfection of hepatic stellate cells with urokinase plasminogen activator gene results in overactivation of enzyme and matrix metalloproteinases MMP-3 and MMP-2)

Di Girolamo, N.; Indoh, I.; Jackson, N.; Wakefield, D.; McNeil, H.P.; Yan, W.; Geczy, C.; Arm, J.P.; Tedla, N. Human mast cell-derived gelatinase B (matrix metalloproteinase-9) is regulated by inflammatory cytokines: role in cell migration (2006), J. Immunol., 177, 2638-2650.
Organisms: Homo sapiens
Source tissue: mast cell (treatment of blood-derived mast cells with TNF-alpha significantly increases expression of enzyme mRNA and upregulates enzyme activity. TNF-alpha also increases the invasiveness of mast cells across Matrigel-coated membranes. INF-gamma is inhibitory to enzyme mRNA and protein expression)
Application: medicine (abundant expression of enzyme by synovial tissue mast cells in patients with rheumatoid arthritis but not in normal control)

Shimanovich, I.; Mihai, S.; Oostingh, G.J.; Ilenchuk, T.T.; Broecker, E.B.; Opdenakker, G.; Zillikens, D.; Sitaru, C. Granulocyte-derived elastase and gelatinase B are required for dermal-epidermal separation induced by autoantibodies from patients with epidermolysis bullosa acquisita and bullous pemphigoid (2004), J. Pathol., 204, 519-527.
Organisms: Homo sapiens
Protein: patients with epidermolysis bullosa acquisita and bullous pemphigoid
Natural substrates and products: enzyme and leucocyte elastase are essential for granulocyte-mediated proteolysis resulting in dermal-epidermal separation in epidermolysis bullosa acquisita and bullous pemphigoid patients skin
Application: medicine (enzyme and leucocyte elastase are essential for granulocyte-mediated proteolysis resulting in dermal-epidermal separation in epidermolysis bullosa acquisita and bullous pemphigoid patients skin. Selective inhibition of enzyme by single-chain variable fragment of a monoclonal antibody results in suppression of blistering)

Leveque, T.; Le Pavec, G.; Boutet, A.; Tardieu, M.; Dormont, D.; Gras, G. Differential regulation of gelatinase A and B and TIMP-1 and -2 by TNFalpha and HIV virions in astrocytes (2004), Microbes Infect., 6, 157-163.
Organisms: Homo sapiens
Source tissue: astrocyte (enzyme expression is slightly induced by HIV and strongly induced by TNF alpha, while matrix metalloproteinase MMP-2 and tissue inhibitor of metalloproteinase-1 and tissue inhibitor of metalloproteinase-2 are only slightly affected. Astrocytes are a major source of enzyme in the inflamed brain)

Lindberg, R.L.; Sorsa, T.; Tervahartiala, T.; Hoffmann, F.; Mellanen, L.; Kappos, L.; Schaad, U.B.; Leib, S.L.; Leppert, D. Gelatinase B [matrix metalloproteinase (MMP)-9] and collagenases (MMP-8/-13) are upregulated in cerebrospinal fluid during aseptic and bacterial meningitis in children (2006), Neuropathol. Appl. Neurobiol., 32, 304-317.
Organisms: Homo sapiens
Protein: children with aseptic and bacterial meningitis
Application: diagnostics (in patients with clinical signs of meningitis, but without cerebrospinal fluid pleocytosis, enzyme and MMP-8, MMP-13 are highly sensitive markers for intrathecal inflammation); medicine (in children with aseptic and bacterial meningitis, both enzyme and collagenase MMP-8 show increased levels in cerebrospinal fluid. In patients with clinical signs of meningitis, but without cerebrospinal fluid pleocytosis, enzyme and MMP-8, MMP-13 are highly sensitive markers for intrathecal inflammation)

Di Carlo, A.; Terracciano, D.; Mariano, A.; Macchia, V. Urinary gelatinase activities (matrix metalloproteinases 2 and 9) in human bladder tumors (2006), Oncol. Rep., 15, 1321-1326.
Organisms: Homo sapiens
Protein: patients with bladder cancer
Source tissue: urine
Application: medicine (majority of urine samples from patients with bladder cancer show enzyme activity. Enzyme content is enhanced in the urine from patieints with high-grade and advanced-stage bladder tumors. Urinary values of biomarkers tissue polypeptide-specific antigen and protein 22 of nuclear matrix correlate with the increase in enzyme activity in high-grade and advanced-stage bladder tumors)

Zhang, L.; Shi, J.; Feng, J.; Klocker, H.; Lee, C.; Zhang, J. Type IV collagenase (matrix metalloproteinase-2 and -9) in prostate cancer (2004), Prostate Cancer Prostatic. Dis., 7, 327-332.
Organisms: Homo sapiens
Protein: patients with benign prostate hyperplasia, localized prostate cancer or metastatic disease
Source tissue: prostate gland; serum
Application: medicine (expression of enzyme is significantly higher in malignant than in nonmalignant prostate tissues. Significant difference in enzymatic activity among normal prostate, benign prostate hyperplasia, localized and metastatic tissue, and serum)

Adair, J.C.; Charlie, J.; Dencoff, J.E.; Kaye, J.A.; Quinn, J.F.; Camicioli, R.M.; Stetler-Stevenson, W.G.; Rosenberg, G.A. Measurement of gelatinase B (MMP-9) in the cerebrospinal fluid of patients with vascular dementia and Alzheimer disease (2004), Stroke, 35, e159-e162.
Organisms: Homo sapiens
Protein: patients with vascular dementia and Alzheimer disease
Source tissue: cerebrospinal fluid
Application: medicine (enzyme levels are significantly elevated in cerebrospinal fluid of patients with vascular dementia compared to those with Alzheimer disease and to control)